MNXR123983: reaction in the MetaNetX namespace

Reaction: N-acetyl-alpha-D-glucosaminyl-phospho-ditrans,octacis-undecaprenol (MNXM163852) [side 1] = N-acetyl-alpha-D-glucosaminyl-phospho-ditrans,octacis-undecaprenol (MNXM163852) [side 2]
Mass and charge balanced. Transport between compartments.

The same reaction in each source database:
- MetaCyc TRANS-RXN-316: N-acetyl-alpha-D-glucosaminyl-phospho-ditrans,octacis-undecaprenol [inside] => N-acetyl-alpha-D-glucosaminyl-phospho-ditrans,octacis-undecaprenol [outside]
- ModelSEED rxn46287: C55-P-GlcNAc [inside] = C55-P-GlcNAc [outside]
